# transcriptional regulator AcoR (acoR, PA4147)

Organism: Pseudomonas aeruginosa PAO1
Location: Cytoplasmic
General function: regulation of transcription, DNA-templated, signal transduction
Specific function: ATP binding, sequence-specific DNA binding, DNA binding, signal transducer activity

## Gene Ontology
Function: ATP binding; sequence-specific DNA binding; DNA binding; signal transducer activity
Process: regulation of transcription, DNA-templated; signal transduction